Reaction: 2 oxidized [electron-transfer flavoprotein] + L-prolyl-[peptidyl-carrier protein] = 2 reduced [electron-transfer flavoprotein] + (1H-pyrrole-2-carbonyl)-[peptidyl-carrier protein]
Not balanced or not checked.
Compounds:
- oxidized [electron-transfer flavoprotein] (MNXM1090203; rheaG:10685)
- L-prolyl-[peptidyl-carrier protein] (MNXM1090834; rheaG:14109)
- reduced [electron-transfer flavoprotein] (MNXM1090204; rheaG:10686)
- (1H-pyrrole-2-carbonyl)-[peptidyl-carrier protein] (MNXM1090835; rheaG:14110)

The same reaction in each source database:
- Rhea: L-prolyl-[peptidyl-carrier protein] + 2 oxidized [electron-transfer flavoprotein] + H(+) = (1H-pyrrole-2-carbonyl)-[peptidyl-carrier protein] + 2 reduced [electron-transfer flavoprotein]

Names: L-prolyl-[peptidyl-carrier protein] dehydrogenase
EC numbers: 1.3.8.14 (L-prolyl-[peptidyl-carrier protein] dehydrogenase)
Source identifiers: Rhea 55152
MetaNetX MNXR170436
